SRD5A3 (Polyprenal reductase, Q9H8P0), Homo sapiens

Lipid metabolism enzyme curated in SwissLipids (SLP:000001637). Curated reactions: 2.

- 1 H+ + 1 NADPH + 1 androstenedione => 1 NADP+ + 1 5alpha-androstane-3,17-dione [RHEA:50817]
- testosterone + NADPH + H(+) => 17beta-hydroxy-5alpha-androstan-3-one + NADP(+) [RHEA:50822]